CEP68 (Homo sapiens): relations recorded in Comparative Toxicogenomics Database
Pathway Commons computed the links between genes from records about chemicals. Many just mean that two genes share a chemical or a treatment in the cited papers.

CEP68 has its expression controlled by NOG [PMID 27188386].
CEP68 is affected by Arsenic [PMID 25304211]; Copper [PMID 20971185]; FR900359 [PMID 37730182]; Glyphosate [PMID 35377194]; aflatoxin B1 [PMID 21641981, 22100608]; all-trans-retinoic acid [PMID 21934132, 33167477]; aristolochic acid A [PMID 33212167]; benzo[a]pyrene [PMID 20064835, 27901495]; bisphenol A [PMID 31601247]; butanal [PMID 26079696]; caffeine [PMID 35688186]; copper(II) sulfate [PMID 19549813]; cyclosporin A [PMID 20106945, 25562108]; diazinon [PMID 22964155]; dorsomorphin [PMID 27188386]; fulvestrant [PMID 31601247]; glycidyl methacrylate [PMID 36641056]; lead(0) [PMID 19921347]; leflunomide [PMID 28988120]; mercury dichloride [PMID 27188386]; methylmercury chloride [PMID 28001369]; naphthoquinone [PMID 23811387]; nickel atom [PMID 25583101]; paracetamol [PMID 26690555]; quercetin [PMID 21632981].
CEP68 is affected by silicon dioxide [PMID 19073995, 25351596]; sodium arsenite [PMID 21925251]; tacedinaline [PMID 33770205]; trichostatin A [PMID 24935251, 26272509, 27188386, 28542535]; tunicamycin [PMID 33770205]; valproic acid [PMID 23179753, 24383497, 24935251, 25979313, 26272509, 27188386 and 1 more]; vorinostat [PMID 22083351, 33770205].